hsa-miR-1283
Homo sapiens, DIANA-TarBase

Experimentally supported targets (44):
- C1orf198 (chromosome 1 open reading frame 198)
- TRIP12 (thyroid hormone receptor interactor 12)
- XIAP (X-linked inhibitor of apoptosis)
- ALDH7A1 (aldehyde dehydrogenase 7 family member A1)
- PAPOLA (poly(A) polymerase alpha)
- PM20D2 (peptidase M20 domain containing 2)
- TMX4 (thioredoxin related transmembrane protein 4)
- ZNF207 (zinc finger protein 207)
- TRIP11 (thyroid hormone receptor interactor 11)
- USP6NL (USP6 N-terminal like)
- SPEN (spen family transcriptional repressor)
- SLC39A14 (solute carrier family 39 member 14)
- MAP3K2 (mitogen-activated protein kinase kinase kinase 2)
- BDP1 (BDP1 general transcription factor IIIB subunit)
- SETX (senataxin)
- SMC3 (structural maintenance of chromosomes 3)
- SH3GLB1 (SH3 domain containing GRB2 like, endophilin B1)
- MYEF2 (myelin expression factor 2)
- PAN3 (poly(A) specific ribonuclease subunit PAN3)
- SOX4 (SRY-box transcription factor 4)
- CERS6 (ceramide synthase 6)
- ADA2 (adenosine deaminase 2)
- ZNF320 (zinc finger protein 320)
- ZSCAN29 (zinc finger and SCAN domain containing 29)
- ELK3 (ETS transcription factor ELK3)
- RBM25 (RNA binding motif protein 25)
- SEC23A (SEC23 homolog A, COPII component)
- ZZZ3 (zinc finger ZZ-type containing 3)
- CHKA (choline kinase alpha)
- MIB1 (MIB E3 ubiquitin protein ligase 1)
- THOC2 (THO complex subunit 2)
- STAMBP (STAM binding protein)
- COIL (coilin)
- RAP2B (RAP2B, member of RAS oncogene family)
- SNRNP35 (small nuclear ribonucleoprotein U11/U12 subunit 35)
- SIRT1 (sirtuin 1)
- RHOQ (ras homolog family member Q)
- SGPP2 (sphingosine-1-phosphate phosphatase 2)
- ZNF451 (zinc finger protein 451)
- FOXA2 (forkhead box A2)
- VIRMA (vir like m6A methyltransferase associated)
- PRKDC (protein kinase, DNA-activated, catalytic subunit)
- IL33R (interleukin 33 receptor)
- PHF19 (PHD finger protein 19)
